Pathway figure: How Zinc-Binding Systems, Expressed by Human Pathogens, Acquire Zinc from the Colonized Host Environment: A Critical Review on Zincophores
Paper: How Zinc-Binding Systems, Expressed by Human Pathogens, Acquire Zinc from the Colonized Host Environment: A Critical Review on Zincophores. Denise Bellotti, et al. Curr Med Chem. 2021 Nov 16;28(35):7312-7338. PMC9175090, F5

Caption: Biosynthetic pathway for the assembly of staphylopine, pseudopaline, yersinopine and bacillopaline. Adapted from [].
